Enzyme: asclepain
EC 3.4.22.7
Class: Hydrolases > Acting on peptide bonds (peptidases) > Cysteine endopeptidases

[Reaction]
* Similar to that of papain

[Comment]
* From the latex of milkweed, Asclepias syriaca. It has multiple forms, and is in peptidase family C1 (papain family)

[History]
* EC 3.4.22.7 created 1972

[References]
* Brockbank WJ and Lynn KR. Purification and preliminary characterization of two asclepains from the latex of Asclepias syriaca L. (milkweed). Biochim Biophys Acta 578:13-22 (1979) PMID:36921
